A KEGG ortholog group

Functional classification:
KEGG Orthology (KO) > Brite Hierarchies > Protein families: signaling and cellular processes > Transporters
Transporters > Other transporters > Pores ion channels

This ortholog is secreted effector protein SseC.
KEGG ortholog K15345
Symbol: sseC

Cross-references:
COG: COG5613
TC: 1.C.36.5

References:
Nikolaus T et al. SseBCD proteins are secreted by the type III secretion system of Salmonella pathogenicity island 2 and function as a translocon. J Bacteriol 183:6036-45 (2001) PMID:11567004
